Reaction: Mani-EIIA (MNXM12198) + HPr-His15-phosphate (MNXM4011) = Mani-EIIA-phosphate (MNXM12199) + HPr (MNXM3033)
Not balanced or not checked.
Compounds:
- Mani-EIIA (MNXM12198; seedM:cpd16198)
- HPr-His15-phosphate (MNXM4011; seedM:cpd16153)
- Mani-EIIA-phosphate (MNXM12199; seedM:cpd16199)
- HPr (MNXM3033; seedM:cpd16155)

The same reaction in each source database:
- ModelSEED: HPr-His15-phosphate + Mani-EIIA = HPr + Mani-EIIA-phosphate

Names: rbs_457

Source identifiers: ModelSEED rxn11145
MetaNetX MNXR136511
